Organism: Homo sapiens
Category: Metabolite Pathway / Physiological

## Proteins
Myosin light chain kinase, smooth muscle (MYLK, Q15746); 5-hydroxytryptamine receptor 2A (HTR2A, P28223); Guanine nucleotide-binding protein G(q) subunit alpha (GNAQ, P50148); Myosin light chain 3 (MYL3, P08590); Inositol 1,4,5-trisphosphate receptor type 1 (ITPR1, Q14643); Voltage-dependent L-type calcium channel subunit beta-1 (CACNB1, Q02641); Calmodulin

## Genes in the diagram
PRKCA, GNAS, PLCB1, GNB1

## Compounds and other labels in the diagram
Calcium; diacylglycerol; Guanosine diphosphate; Guanosine triphosphate; Inositol 1,4,5-trisphosphate; Magnesium; Manganese; Phosphatidylinositol 4,5-bisphosphate; Protein; Serotonin

## Summary
Although numerous GPCRs have the ability to couple to more than one heterotrimeric G protein, a given GPCR is typically classified based on the G protein subfamily (e.g., Gs, Gi/o, or Gq/11) it preferentially activates. Signaling via Gq-coupled receptors in smooth muscle is of particular interest due to its prominent role in promoting airway smooth muscle contraction and contraction of the vascular smooth muscle cells in most blood vessels. Serotonin 5-HT2A couples with Gq receptors. An estimated 90% of the serotonin in the human body is stored in enterochromaffin cells located in the gastrointestinal tract. Once activated, serotonin functions to mobilize intestinal contraction and direction via the stimulation of myenteric neurons. Smooth muscle contraction depends on calcium influx. Calcium increases within the smooth muscle cell through different processes. Transmembrane signaling occurs in the classical GPCR-G protein-effector protein paradigm. An agonist-bound receptor undergoes a conformational change that promotes its association with and activation of the heterotrimeric G protein Gq. The extreme C-terminus of the G alpha subunit is the receptor recognition domain and dictates receptor-Gα specificity. Receptor-Gα association promotes the release of GDP from Gα and binding of GTP. The active GTP-bound Gα dissociates from Gβγ and in turn activates an effector molecule. Phospholipase C (PLC) is the principal effector of Gq-mediated signaling. Eleven different isoforms of PLC exist and exhibit distinct patterns of regulation; members of the PLCβ subfamily tend to mediate the actions of activated Gq. Activated PLC hydrolyzes phosphoinositol 4,5-bisphosphate (PIP2) into 1,2-diacylglycerol (DAG) and inositol 1,4,5-trisphosphate (IP3). The net effect of increased IP3 and DAG levels is to increase intracellular Ca2+ through release from internal stores and influx from membrane-bound channels. Summarily, activation of the 5-HT2A receptor typically leads to Gq protein-mediated signaling, which is more commonly associated with smooth muscle contraction rather than relaxation. When serotonin (5-HT) or other ligands bind to the 5-HT2A receptor, it triggers a cascade of intracellular events through Gq protein activation. The Gq protein activation leads to the activation of phospholipase C (PLC), which in turn cleaves phosphatidylinositol 4,5-bisphosphate (PIP2) into inositol trisphosphate (IP3) and diacylglycerol (DAG). IP3 induces the release of calcium ions (Ca2+) from intracellular stores, such as the endoplasmic reticulum. Increased intracellular calcium levels can activate contractile machinery in smooth muscle cells, leading to muscle contraction.

## References
PMID 29126136, PMID 32809691, PMID 30252381, PMID 2931729

Pathway: Gq Serotonergic Smooth Muscle Contraction (SMP0126954)